Organism: Listeria monocytogenes serotype 4b (strain CLIP80459)

Member: Formate--tetrahydrofolate ligase, gene fhs (Lm4b_01893), UniProt C1KWH6, EC 6.3.4.3
  (6S)-5,6,7,8-tetrahydrofolate + formate + ATP = (6R)-10-formyltetrahydrofolate + ADP + phosphate [RHEA:20221]
  Evidence for the pathway: by sequence model
Member: Bifunctional protein FolD, gene folD (Lm4b_01368), UniProt C1L2R6, EC 1.5.1.5, 3.5.4.9
  (6R)-5,10-methylene-5,6,7,8-tetrahydrofolate + NADP(+) = (6R)-5,10-methenyltetrahydrofolate + NADPH [RHEA:22812]
  (6R)-5,10-methenyltetrahydrofolate + H2O = (6R)-10-formyltetrahydrofolate + H(+) [RHEA:23700]
  Function: Catalyzes the oxidation of 5,10-methylenetetrahydrofolate to 5,10-methenyltetrahydrofolate and then the hydrolysis of 5,10-methenyltetrahydrofolate to 10-formyltetrahydrofolate.
  Evidence for the pathway: by sequence model
Member: Serine hydroxymethyltransferase, gene glyA (Lm4b_02508), UniProt C1KYV6, EC 2.1.2.1
  (6R)-5,10-methylene-5,6,7,8-tetrahydrofolate + glycine + H2O = (6S)-5,6,7,8-tetrahydrofolate + L-serine [RHEA:15481]
  Cofactors: pyridoxal 5'-phosphate
  Location: Cytoplasm
  Evidence for the pathway: by sequence model

Pathway: tetrahydrofolate interconversion (one-carbon metabolism) in Listeria monocytogenes serotype 4b (strain CLIP80459).
